ERBB and signaling effectors in PKD
Proliferative Signaling by ERBB proteins and RAF/MEK/ERK effectors in Polycystic Kidney Disease. Mitchell I. Parker, et al. Cell Signal. ;67:109497-109497. PMC6957738, F1

The central ERBB/RAS/RAF/MEK/ERK signaling pathway is indicated in red. Lateral ERBB effector signaling (e.g., by JAK-STAT and PI3K-AKT) and key regulators of the ERBB cascade including adapter proteins, and phosphatases) are also indicated. The figure demonstrates the relationship of ERBB and effector proteins to PC1/2 signaling, which is altered in PKD. Interestingly, similar pathway dysregulation is common in tumorigenesis. See main text for details.

Automatic matches of the figure's words to Homo sapiens gene names (unchecked): EGF, HBEGF, TGFA, ERBB2, CFTR, SRC, GRB2, TPR, PTEN, AVP, AQP2
Automatic matches of the figure's words to Mus musculus gene names (unchecked): Egf, Hbegf, Tgfa, Erbb2, Cftr, Src, Grb2, pr, Tpr, ras, Pten, Avp, Aqp2
